Acromegaly pathogenesis and treatment
Acromegaly pathogenesis and treatment. Shlomo Melmed. J Clin Invest. 2009 Nov 2;119(11):3189-3202. PMC2769196, Figure 4

GH transcription and somatotroph proliferation are induced by cAMP acting through CREB (). SRIF inhibits cAMP and CREB activity (S43) to suppress GH secretion. Pituitary CDKs likely exhibit overlapping functions in G1 cell-cycle progression. Somatotroph mitogenic factors include POU1F1, GHRH, and GNAS as well as endocrine hormones. Mitogenic constraints include SRIF and tumor suppressor genes, including MEN1. Cell-cycle progression through G/S is mediated by CDKs that phosphorylate Rb to release E2F proteins that drive DNA synthesis. In somatotroph tumors, the cAMP pathway may be constitutively activated. Furthermore, HMGA2 and PTTG, overexpression, and CDK inhibitor loss have been shown to result in experimental pituitary tumorigenesis. Chromosomal instability, DNA damage, and senescence, hallmarks of GH-secreting adenomas, may act to constrain malignant transformation of somatotroph tumors. Modified with permission from the Journal of molecular endocrinology (ref. S44, S45; copyrighted by the Society for Endocrinology).

Automatic matches of the figure's words to Homo sapiens gene names (unchecked): GNAS, POU1F1, GHRH, CDK4, CDK6, HMGA2
